Drug group: Pravastatin
KEGG drug group DG00353

## Class
- Hypolipidemic agent
- DG01946  Hypolipidemic agent
- DG01660  HMG-CoA reductase inhibitor
- Transporter substrate
- DG02861  ABCC2 substrate
- DG02856  SLCO1B1 substrate
- DG02933  SLCO2B1 substrate

## Members
- D08410  Pravastatin (INN)
- D00893  Pravastatin sodium (JP18/USP)  <JP/US>

## Comment
- ATC code: C10AA03
